Organism: Ajellomyces capsulatus (strain G186AR / H82 / ATCC MYA-2454 / RMSCC 2432) (Darling's disease fungus) (Histoplasma capsulatum)

Sub-pathway: S-methyl-5-thio-alpha-D-ribose 1-phosphate from S-methyl-5'-thioadenosine (phosphorylase route)
Step 1 of 1: S-methyl-5'-thioadenosine phosphorylase, gene HCBG_05904, UniProt C0NRX4, EC 2.4.2.28
  S-methyl-5'-thioadenosine + phosphate => 5-(methylsulfanyl)-alpha-D-ribose 1-phosphate + adenine [RHEA:11852]
  Location: Cytoplasm. Nucleus
  Function: Catalyzes the phosphorolytic cleavage of S-methyl-5'-thioadenosine (MTA) to adenine and 5-methylthioribose1-phosphate. Involved in the breakdown of MTA, a major by-product of polyamine biosynthesis. Responsible for the first step in the methionine salvage pathway after MTA has been generated from S-adenosylmethionine. Has broad substrate specificity with 6-aminopurine nucleosides as preferred substrates.
  Evidence for the pathway: by sequence model

Sub-pathway: L-methionine from S-methyl-5-thio-alpha-D-ribose 1-phosphate
Step 1 of 6: Methylthioribose-1-phosphate isomerase, gene MRI1, UniProt C0P108, EC 5.3.1.23
  5-(methylsulfanyl)-alpha-D-ribose 1-phosphate = 5-(methylsulfanyl)-D-ribulose 1-phosphate [RHEA:19989]
  Location: Cytoplasm. Nucleus
  Evidence for the pathway: by sequence model
Step 2 of 6: Methylthioribulose-1-phosphate dehydratase, gene MDE1, UniProt C0NN25, EC 4.2.1.109
  5-(methylsulfanyl)-D-ribulose 1-phosphate = 5-methylsulfanyl-2,3-dioxopentyl phosphate + H2O [RHEA:15549]
  Cofactors: Zn(2+)
  Location: Cytoplasm
  Evidence for the pathway: by sequence model
Step 5 of 6: Acireductone dioxygenase, gene ADI1, UniProt C0NZU2, EC 1.13.11.54, 1.13.11.53
  1,2-dihydroxy-5-(methylsulfanyl)pent-1-en-3-one + O2 = 4-methylsulfanyl-2-oxobutanoate + formate + 2 H(+) [RHEA:24504]
  1,2-dihydroxy-5-(methylsulfanyl)pent-1-en-3-one + O2 = 3-(methylsulfanyl)propanoate + CO + formate + 2 H(+) [RHEA:14161]
  Cofactors: Fe(2+), Ni(2+)
  Location: Cytoplasm. Nucleus
  Evidence for the pathway: by sequence model

Pathway: L-methionine biosynthesis via salvage pathway (amino-acid biosynthesis) in Ajellomyces capsulatus (strain G186AR / H82 / ATCC MYA-2454 / RMSCC 2432) (Darling's disease fungus) (Histoplasma capsulatum).
